Delta24-sterol reductase
KEGG ortholog K09828
Symbol: DHCR24, DWF1
EC: 1.3.1.72, 1.3.1.-

Reactions catalysed
  Cholesterol + NADP+ <=> Desmosterol + H+ + NADPH (R01457)
  Lanosterol + NADPH + H+ <=> 24,25-Dihydrolanosterol + NADP+ (R03689)
  Lathosterol + NADP+ <=> 5alpha-Cholesta-7,24-dien-3beta-ol + NADPH + H+ (R05703)
  Isofucosterol + NADPH + H+ <=> beta-Sitosterol + NADP+ (R07488)
  24-Methylenecholesterol + NADPH + H+ <=> Campesterol + NADP+ (R07493)
  Zymosterol + NADPH + H+ <=> 5alpha-Cholest-8-en-3beta-ol + NADP+ (R07498)
  14-Demethyllanosterol + NADPH + H+ <=> 4,4-Dimethyl-5alpha-cholesta-8-en-3beta-ol + NADP+ (R07499)
  7-Dehydrodesmosterol + NADPH + H+ <=> 7-Dehydrocholesterol + NADP+ (R07507)
  24-Methylenecholesterol + NADPH + H+ <=> 24-epi-Campesterol + NADP+ (R11096)

Pathways
  Steroid biosynthesis (map00100)
  Metabolic pathways (map01100)
  Biosynthesis of secondary metabolites (map01110)

Modules
  Cholesterol biosynthesis, FPP => cholesterol (M00101)
  Phytosterol biosynthesis, squalene 2,3-epoxide => campesterol/sitosterol (M00917)

Diseases
  Desmosterolosis (H00617)

Functional classification
  Enzymes > 1. Oxidoreductases > 1.3  Acting on the CH-CH group of donors > 1.3.1  With NAD+ or NADP+ as acceptor > 1.3.1.72  Delta24-sterol reductase

Genes in model organisms
  Homo sapiens (human): DHCR24
  Mus musculus (house mouse): Dhcr24
  Caenorhabditis elegans (nematode): dhcr-24, Y7A5A.1
  Arabidopsis thaliana (thale cress): DWF1
  Rattus norvegicus (rat): Dhcr24
  Danio rerio (zebrafish): dhcr24
  Oryza sativa japonica (Japanese rice): 4348555

Cross-references
  GO: 0050614

References
  Bae SH and Paik YK. Cholesterol biosynthesis from lanosterol: development of a novel assay method and characterization of rat liver microsomal lanosterol delta 24-reductase. Biochem J 326 ( Pt 2):609-16 (1997) PMID:9291139
  Choe S et al. The Arabidopsis dwarf1 mutant is defective in the conversion of 24-methylenecholesterol to campesterol in brassinosteroid biosynthesis. Plant Physiol 119:897-907 (1999) doi:10.1104/pp.119.3.897
